MNXR200704: protein-secreting ATPase

Reaction: a type IV effector protein [side 1] + H(+) [side 2] + ADP [side 2] + phosphate [side 2] = a type IV effector protein [side 2] + ATP [side 2] + H2O [side 2]
Mass and charge balanced. Transport between compartments.
Compounds:
- a type IV effector protein (MNXM1566615; metacycM:TYPEIV-EFFECTOR-PROTEINS)
- H(+) (MNXM1; mnx:PROTON), H, charge 1, SMILES [H+]
- ADP (MNXM40333; chebi:456216), C10H12N5O10P2, charge -3, SMILES NC1=NC=NC2=C1N=CN2[C@@H]1O[C@H](COP(=O)([O-])OP(=O)([O-])[O-])[C@@H](O)[C@H]1O
- phosphate (MNXM9; chebi:43474), HO4P, charge -2, SMILES [H]OP(=O)([O-])[O-]
- ATP (MNXM3; chebi:30616), C10H12N5O13P3, charge -4, SMILES NC1=NC=NC2=C1N=CN2[C@@H]1O[C@H](COP(=O)([O-])OP(=O)([O-])OP(=O)([O-])[O-])[C@@H](O)[C@H]1O
- H2O (WATER; mnx:WATER), H2O, charge 0, SMILES [H]O[H]
EC numbers: 7.4.2.8 (protein-secreting ATPase)

The same reaction in each source database:
- MetaCyc TRANS-RXN-477: a type IV effector protein [inside] + ATP [inside] + H2O [inside] => a type IV effector protein [outside] + ADP [inside] + phosphate [inside] + H+ [inside]
